Text mining of the figure suggests these Homo sapiens genes: IL10, IL4, IL4R, IL6

Caption: a SFTSV transmission to humans commonly occurs from virus-carrying-tick-bite. b The SFTSV then invades the lymph node nearest to the tick-bite wound, targeting immune cells such as B-cells, impairing host immune response from invading pathogen. c After further replication, the virus goes to the systemic circulation, in response to viremia, other immune cells are over-stimulated causing cytokine storm and severe inflammatory response syndrome (SIRS). d Thrombocytopenia is a hallmark of SFTSV infection; hence, several mechanisms may be attributed to the decrease of platelet count, such as, increase consumption of peripheral platelets from virus-induced activation of the coagulation pathway, which may be related to the occurrence of disseminated intravascular coagulation or due to endothelial damage from severe systemic inflammation, and by clearance of SFTSV-bound-platelet by splenic macrophages. e Disseminated intravascular coagulation and endothelial damage caused by cytokine storm lead to multi-organ dysfunction, reflected by the elevation of liver, kidney, and heart serum markers (Created with BioRender.com).
Paper: Severe fever with thrombocytopenia syndrome virus: emerging novel phlebovirus and their control strategy. Mark Anthony Casel, et al. Exp Mol Med. 2021 May;53(5):713-722. PMC8178303, F2
Pathway figure: Probable mechanism of SFTSV pathogenesis
